Reaction: Photon (281 to 306 nm, UVB) [side 1] = Photon (281 to 306 nm, UVB) [side 2]
Mass and charge balanced. Transport between compartments.
Compounds:
- Photon (281 to 306 nm, UVB) (MNXM145920; biggM:photon298)

The same reaction in each source database:
- BiGG: Photon (281 to 306 nm, UVB) [model boundary] = Photon (281 to 306 nm, UVB) [cytosol]

Names: DM photon298

Source identifiers: BiGG DM_photon298_c
MetaNetX MNXR142779
